Reaction: Na(+) (MNXM27) [side 1] + glycine (MNXM29) [side 1] + L-serine (MNXM737787) [side 2] = Na(+) (MNXM27) [side 2] + glycine (MNXM29) [side 2] + L-serine (MNXM737787) [side 1]
Mass and charge balanced. Transport between compartments.
Compounds:
- Na(+) (MNXM27; chebi:29101), Na, charge 1, SMILES [Na+]
- glycine (MNXM29; chebi:57305), C2H5NO2, charge 0, SMILES [NH3+]CC(=O)[O-]
- L-serine (MNXM737787; chebi:33384), C3H7NO3, charge 0, SMILES [NH3+][C@@H](CO)C(=O)[O-]

The same reaction in each source database:
- BiGG: Glycine [cytosol] + Sodium [cytosol] + L-Serine [extracellular] = L-Serine [cytosol] + Glycine [extracellular] + Sodium [extracellular]
- VMH: Sodium [extracellular] + Glycine [extracellular] + L-serine [cytosol] => Sodium [cytosol] + Glycine [cytosol] + L-serine [extracellular]

Names: Y+LAT2 Utilized transport

Source identifiers: BiGG r1674, VMH r1674
MetaNetX MNXR105616
